EC 2.4.99.14: (KDO)2-lipid IVA (2-8) 3-deoxy-D-manno-octulosonic acid transferase (BRENDA)
Reaction: alpha-Kdo-(2->4)-alpha-Kdo-(2->6)-lipid IVA + CMP-beta-Kdo = alpha-Kdo-(2->8)-alpha-Kdo-(2->4)-alpha-Kdo-(2->6)-lipid IVA + CMP
Class: Transferases > Glycosyltransferases > Transferring other glycosyl groups
Synonyms: 3-deoxy-D-manno-oct-2-ulosonic acid transferases, Kdo transferase, multi-functional Kdo-transferase
MetaCyc pathways: Kdo transfer to lipid IVA (Chlamydia)

Holst, O.; Bock, K.; Brade, L.; Brade, H. The structures of oligosaccharide bisphosphates isolated from the lipopolysaccharide of a recombinant Escherichia coli strain expressing the gene gseA [3-deoxy-D-manno-octulopyranosonic acid (Kdo) transferase] of Chlamydia psittaci 6BC (1995), Eur. J. Biochem., 229, 194-200.
Organisms: Chlamydia psittaci, Chlamydia psittaci 6BC
Natural substrates and products: 3-deoxy-alpha-D-manno-oct-2-ulopyranosyl-(2->4)-3-deoxy-alpha-D-manno-oct-2-ulopyranosyl-(2->6)-2-deoxy-2-[[(3R)-3-hydroxypentadecanoyl]amino]-3-O-[(3R)-3-hydroxytetradecanoyl]-4-O-phosphono-beta-D-glucopyranosyl-(1->6)-2-deoxy-3-O-[(3R)-3-hydroxytetradecanoyl]-2-[[(3R)-3-hydroxytetradecanoyl]amino]-1-O-phosphono-alpha-D-glucopyranose + CMP-3-deoxy-D-manno-octulosonate -> 3-deoxy-alpha-D-manno-oct-2-ulopyranosyl-(2->8)-3-deoxy-alpha-D-manno-oct-2-ulopyranosyl-(2->4)-3-deoxy-alpha-D-manno-oct-2-ulopyranosyl-(2->6)-2-deoxy-2-[[(3R)-3-hydroxypentadecanoyl]amino]-3-O-[(3R)-3-hydroxytetradecanoyl]-4-O-phosphono-beta-D-glucopyranosyl-(1->6)-2-deoxy-3-O-[(3R)-3-hydroxytetradecanoyl]-2-[[(3R)-3-hydroxytetradecanoyl]amino]-1-O-phosphono-alpha-D-glucopyranose + CMP [Chlamydia psittaci, Chlamydia psittaci 6BC]; 3-deoxy-alpha-D-manno-oct-2-ulopyranosyl-(2->4)-3-deoxy-alpha-D-manno-oct-2-ulopyranosyl-(2->6)-2-deoxy-2-[[(3R)-3-hydroxypentadecanoyl]amino]-3-O-[(3R)-3-hydroxytetradecanoyl]-4-O-phosphono-beta-D-glucopyranosyl-(1->6)-2-deoxy-3-O-[(3R)-3-hydroxytetradecanoyl]-2-[[(3R)-3-hydroxytetradecanoyl]amino]-1-O-phosphono-alpha-D-glucopyranose + CMP-3-deoxy-D-manno-octulosonate -> 3-deoxy-alpha-D-manno-oct-2-ulopyranosyl-(2->8)-3-deoxy-alpha-D-manno-oct-2-ulopyranosyl-(2->4)-3-deoxy-alpha-D-manno-oct-2-ulopyranosyl-(2->6)-2-deoxy-2-[[(3R)-3-hydroxypentadecanoyl]amino]-3-O-[(3R)-3-hydroxytetradecanoyl]-4-O-phosphono-beta-D-glucopyranosyl-(1->6)-2-deoxy-3-O-[(3R)-3-hydroxytetradecanoyl]-2-[[(3R)-3-hydroxytetradecanoyl]amino]-1-O-phosphono-alpha-D-glucopyranose + CMP (chlamydial Kdo transferases can replace in Escherichia coli K-12 the host's Kdo transferase and retain the product specificities described in their natural background. WaaA from Chlamydia psittaci transfers predominantly four Kdo residues to lipid A, forming a branched tetrasaccharide with the structure alpha-Kdo-(2,8)-[alpha-Kdo-(2,4)]-alpha-Kdo-(2,4)-alpha-Kdo. (KDO)2-lipid IV(A) = 3-deoxy-alpha-D-manno-oct-2-ulopyranosyl-(2->4)-3-deoxy-alpha-D-manno-oct-2-ulopyranosyl-(2->6)-2-deoxy-2-[[(3R)-3-hydroxypentadecanoyl]amino]-3-O[(3R)-3-hydroxytetradecanoyl]-4-O-phosphono-beta-D-glucopyranosyl-(1->6)-2-deoxy-3-O-[(3R)-3-hydroxytetradecanoyl]-2-[[(3R)-3-hydroxytetradecanoyl]amino]-1-O-phosphono-alpha-D-glucopyranose. (KDO)3-lipid IV(A) = 3-deoxy-alpha-D-manno-oct-2-ulopyranosyl-(2->8)-3-deoxy-alpha-D-manno-oct-2-ulopyranosyl-(2->4)-3-deoxy-alpha-D-manno-oct-2-ulopyranosyl-(2->6)-2-deoxy-2-[[(3R)-3-hydroxypentadecanoyl]amino]-3-O[(3R)-3-hydroxytetradecanoyl]-4-O-phosphono-beta-D-glucopyranosyl-(1->6)-2-deoxy-3-O-[(3R)-3-hydroxytetradecanoyl]-2-[[(3R)-3-hydroxytetradecanoyl]amino]-1-O-phosphono-alpha-D-glucopyranose) [Chlamydia psittaci]
Substrates and products: 3-deoxy-alpha-D-manno-oct-2-ulopyranosyl-(2->4)-3-deoxy-alpha-D-manno-oct-2-ulopyranosyl-(2->6)-2-deoxy-2-[[(3R)-3-hydroxypentadecanoyl]amino]-3-O-[(3R)-3-hydroxytetradecanoyl]-4-O-phosphono-beta-D-glucopyranosyl-(1->6)-2-deoxy-3-O-[(3R)-3-hydroxytetradecanoyl]-2-[[(3R)-3-hydroxytetradecanoyl]amino]-1-O-phosphono-alpha-D-glucopyranose + CMP-3-deoxy-D-manno-octulosonate -> 3-deoxy-alpha-D-manno-oct-2-ulopyranosyl-(2->8)-3-deoxy-alpha-D-manno-oct-2-ulopyranosyl-(2->4)-3-deoxy-alpha-D-manno-oct-2-ulopyranosyl-(2->6)-2-deoxy-2-[[(3R)-3-hydroxypentadecanoyl]amino]-3-O-[(3R)-3-hydroxytetradecanoyl]-4-O-phosphono-beta-D-glucopyranosyl-(1->6)-2-deoxy-3-O-[(3R)-3-hydroxytetradecanoyl]-2-[[(3R)-3-hydroxytetradecanoyl]amino]-1-O-phosphono-alpha-D-glucopyranose + CMP ((KDO)2-lipid IV(A) = 3-deoxy-alpha-D-manno-oct-2-ulopyranosyl-(2->4)-3-deoxy-alpha-D-manno-oct-2-ulopyranosyl-(2->6)-2-deoxy-2-[[(3R)-3-hydroxypentadecanoyl]amino]-3-O[(3R)-3-hydroxytetradecanoyl]-4-O-phosphono-beta-D-glucopyranosyl-(1->6)-2-deoxy-3-O-[(3R)-3-hydroxytetradecanoyl]-2-[[(3R)-3-hydroxytetradecanoyl]amino]-1-O-phosphono-alpha-D-glucopyranose. (KDO)3-lipid IV(A) = 3-deoxy-alpha-D-manno-oct-2-ulopyranosyl-(2->8)-3-deoxy-alpha-D-manno-oct-2-ulopyranosyl-(2->4)-3-deoxy-alpha-D-manno-oct-2-ulopyranosyl-(2->6)-2-deoxy-2-[[(3R)-3-hydroxypentadecanoyl]amino]-3-O[(3R)-3-hydroxytetradecanoyl]-4-O-phosphono-beta-D-glucopyranosyl-(1->6)-2-deoxy-3-O-[(3R)-3-hydroxytetradecanoyl]-2-[[(3R)-3-hydroxytetradecanoyl]amino]-1-O-phosphono-alpha-D-glucopyranose) [Chlamydia psittaci]
Function: physiological function (chlamydial KDO transferases can replace in Escherichia coli K-12 the host's KDO transferase and retain the product specificities described in their natural background. WaaA from Chlamydia psittaci transfers predominantly four KDO residues to lipid A, forming a branched tetrasaccharide with the structure alpha-KDO-(2,8)-[alpha-KDO-(2,4)]-alpha-KDO-(2,4)-alpha-KDO) [Chlamydia psittaci]
Cloning: expression in Escherichia coli [Chlamydia psittaci]; expression in Escherichia coli. Chlamydial Kdo transferases can replace in Escherichia coli K-12 the host's Kdo transferase and retain the product specificities described in their natural background. WaaA from Chlamydia psittaci transfers predominantly four Kdo residues to lipid A, forming a branched tetrasaccharide with the structure alpha-Kdo-(2,8)-[alpha-Kdo-(2,4)]-alpha-Kdo-(2,4)-alpha-Kdo [Chlamydia psittaci]
Names used: 3-deoxy-D-manno-oct-2-ulosonic acid transferases [Chlamydia psittaci]; Kdo transferase [Chlamydia psittaci]

Brabetz, W.; Lindner, B.; Brade, H. Comparative analyses of secondary gene products of 3-deoxy-D-manno-oct-2-ulosonic acid transferases from Chlamydiaceae in Escherichia coli K-12 (2000), Eur. J. Biochem., 267, 5458-5465.
Organisms: Chlamydia pneumoniae, Chlamydia trachomatis
Natural substrates and products: 3-deoxy-alpha-D-manno-oct-2-ulopyranosyl-(2->4)-3-deoxy-alpha-D-manno-oct-2-ulopyranosyl-(2->6)-2-deoxy-2-[[(3R)-3-hydroxypentadecanoyl]amino]-3-O-[(3R)-3-hydroxytetradecanoyl]-4-O-phosphono-beta-D-glucopyranosyl-(1->6)-2-deoxy-3-O-[(3R)-3-hydroxytetradecanoyl]-2-[[(3R)-3-hydroxytetradecanoyl]amino]-1-O-phosphono-alpha-D-glucopyranose + CMP-3-deoxy-D-manno-octulosonate -> 3-deoxy-alpha-D-manno-oct-2-ulopyranosyl-(2->8)-3-deoxy-alpha-D-manno-oct-2-ulopyranosyl-(2->4)-3-deoxy-alpha-D-manno-oct-2-ulopyranosyl-(2->6)-2-deoxy-2-[[(3R)-3-hydroxypentadecanoyl]amino]-3-O-[(3R)-3-hydroxytetradecanoyl]-4-O-phosphono-beta-D-glucopyranosyl-(1->6)-2-deoxy-3-O-[(3R)-3-hydroxytetradecanoyl]-2-[[(3R)-3-hydroxytetradecanoyl]amino]-1-O-phosphono-alpha-D-glucopyranose + CMP ((KDO)2-lipid IV(A) = 3-deoxy-alpha-D-manno-oct-2-ulopyranosyl-(2->4)-3-deoxy-alpha-D-manno-oct-2-ulopyranosyl-(2->6)-2-deoxy-2-[[(3R)-3-hydroxypentadecanoyl]amino]-3-O[(3R)-3-hydroxytetradecanoyl]-4-O-phosphono-beta-D-glucopyranosyl-(1->6)-2-deoxy-3-O-[(3R)-3-hydroxytetradecanoyl]-2-[[(3R)-3-hydroxytetradecanoyl]amino]-1-O-phosphono-alpha-D-glucopyranose. (KDO)3-lipid IV(A) = 3-deoxy-alpha-D-manno-oct-2-ulopyranosyl-(2->8)-3-deoxy-alpha-D-manno-oct-2-ulopyranosyl-(2->4)-3-deoxy-alpha-D-manno-oct-2-ulopyranosyl-(2->6)-2-deoxy-2-[[(3R)-3-hydroxypentadecanoyl]amino]-3-O[(3R)-3-hydroxytetradecanoyl]-4-O-phosphono-beta-D-glucopyranosyl-(1->6)-2-deoxy-3-O-[(3R)-3-hydroxytetradecanoyl]-2-[[(3R)-3-hydroxytetradecanoyl]amino]-1-O-phosphono-alpha-D-glucopyranose) [Chlamydia trachomatis, Chlamydia pneumoniae]
Cloning: expression in Escherichia coli [Chlamydia trachomatis, Chlamydia pneumoniae]
Names used: 3-deoxy-D-manno-oct-2-ulosonic acid transferases [Chlamydia trachomatis, Chlamydia pneumoniae]; Kdo transferase [Chlamydia trachomatis, Chlamydia pneumoniae]

Belunis, C.J.; Mdluli, K.E.; Raetz, C.R.; Nano, F.E. A novel 3-deoxy-D-manno-octulosonic acid transferase from Chlamydia trachomatis required for expression of the genus-specific epitope (1992), J. Biol. Chem., 267, 18702-18707.
Organisms: Chlamydia trachomatis
Substrates and products: 3-deoxy-alpha-D-manno-oct-2-ulopyranosyl-(2->4)-3-deoxy-alpha-D-manno-oct-2-ulopyranosyl-(2->6)-2-deoxy-2-[[(3R)-3-hydroxypentadecanoyl]amino]-3-O-[(3R)-3-hydroxytetradecanoyl]-4-O-phosphono-beta-D-glucopyranosyl-(1->6)-2-deoxy-3-O-[(3R)-3-hydroxytetradecanoyl]-2-[[(3R)-3-hydroxytetradecanoyl]amino]-1-O-phosphono-alpha-D-glucopyranose + CMP-3-deoxy-D-manno-octulosonate -> 3-deoxy-alpha-D-manno-oct-2-ulopyranosyl-(2->8)-3-deoxy-alpha-D-manno-oct-2-ulopyranosyl-(2->4)-3-deoxy-alpha-D-manno-oct-2-ulopyranosyl-(2->6)-2-deoxy-2-[[(3R)-3-hydroxypentadecanoyl]amino]-3-O-[(3R)-3-hydroxytetradecanoyl]-4-O-phosphono-beta-D-glucopyranosyl-(1->6)-2-deoxy-3-O-[(3R)-3-hydroxytetradecanoyl]-2-[[(3R)-3-hydroxytetradecanoyl]amino]-1-O-phosphono-alpha-D-glucopyranose + CMP ((KDO)2-lipid IV(A) = 3-deoxy-alpha-D-manno-oct-2-ulopyranosyl-(2->4)-3-deoxy-alpha-D-manno-oct-2-ulopyranosyl-(2->6)-2-deoxy-2-[[(3R)-3-hydroxypentadecanoyl]amino]-3-O[(3R)-3-hydroxytetradecanoyl]-4-O-phosphono-beta-D-glucopyranosyl-(1->6)-2-deoxy-3-O-[(3R)-3-hydroxytetradecanoyl]-2-[[(3R)-3-hydroxytetradecanoyl]amino]-1-O-phosphono-alpha-D-glucopyranose. (KDO)3-lipid IV(A) = 3-deoxy-alpha-D-manno-oct-2-ulopyranosyl-(2->8)-3-deoxy-alpha-D-manno-oct-2-ulopyranosyl-(2->4)-3-deoxy-alpha-D-manno-oct-2-ulopyranosyl-(2->6)-2-deoxy-2-[[(3R)-3-hydroxypentadecanoyl]amino]-3-O[(3R)-3-hydroxytetradecanoyl]-4-O-phosphono-beta-D-glucopyranosyl-(1->6)-2-deoxy-3-O-[(3R)-3-hydroxytetradecanoyl]-2-[[(3R)-3-hydroxytetradecanoyl]amino]-1-O-phosphono-alpha-D-glucopyranose)
Subunits: x * 45851, calculated from sequence
Molecular weight: 45851 Da (x * 45851, calculated from sequence)
Cloning: introduction of gseA into an Escherichia coli mutant with a thermolabile kdtA gene product endows cell extracts with the ability to transfer not only the third but also the first two Kdos to lipid A precursors, the Chlamydia trachomatis enzyme is at least trifunctional
Names used: Kdo transferase

Mamat, U.; Baumann, M.; Schmidt, G.; Brade, H. The genus-specific lipopolysaccharide epitope of Chlamydia is assembled in C. psittaci and C. trachomatis by glycosyltransferases of low homology (1993), Mol. Microbiol., 10, 935-941.
Organisms: Chlamydia psittaci, Chlamydia psittaci 6BC
Protein: waaA (F0T4D1) [Chlamydia psittaci, Chlamydia psittaci 6BC]
Substrates and products: 3-deoxy-alpha-D-manno-oct-2-ulopyranosyl-(2->4)-3-deoxy-alpha-D-manno-oct-2-ulopyranosyl-(2->6)-2-deoxy-2-[[(3R)-3-hydroxypentadecanoyl]amino]-3-O-[(3R)-3-hydroxytetradecanoyl]-4-O-phosphono-beta-D-glucopyranosyl-(1->6)-2-deoxy-3-O-[(3R)-3-hydroxytetradecanoyl]-2-[[(3R)-3-hydroxytetradecanoyl]amino]-1-O-phosphono-alpha-D-glucopyranose + CMP-3-deoxy-D-manno-octulosonate -> 3-deoxy-alpha-D-manno-oct-2-ulopyranosyl-(2->8)-3-deoxy-alpha-D-manno-oct-2-ulopyranosyl-(2->4)-3-deoxy-alpha-D-manno-oct-2-ulopyranosyl-(2->6)-2-deoxy-2-[[(3R)-3-hydroxypentadecanoyl]amino]-3-O-[(3R)-3-hydroxytetradecanoyl]-4-O-phosphono-beta-D-glucopyranosyl-(1->6)-2-deoxy-3-O-[(3R)-3-hydroxytetradecanoyl]-2-[[(3R)-3-hydroxytetradecanoyl]amino]-1-O-phosphono-alpha-D-glucopyranose + CMP ((KDO)2-lipid IV(A) = 3-deoxy-alpha-D-manno-oct-2-ulopyranosyl-(2->4)-3-deoxy-alpha-D-manno-oct-2-ulopyranosyl-(2->6)-2-deoxy-2-[[(3R)-3-hydroxypentadecanoyl]amino]-3-O[(3R)-3-hydroxytetradecanoyl]-4-O-phosphono-beta-D-glucopyranosyl-(1->6)-2-deoxy-3-O-[(3R)-3-hydroxytetradecanoyl]-2-[[(3R)-3-hydroxytetradecanoyl]amino]-1-O-phosphono-alpha-D-glucopyranose. (KDO)3-lipid IV(A) = 3-deoxy-alpha-D-manno-oct-2-ulopyranosyl-(2->8)-3-deoxy-alpha-D-manno-oct-2-ulopyranosyl-(2->4)-3-deoxy-alpha-D-manno-oct-2-ulopyranosyl-(2->6)-2-deoxy-2-[[(3R)-3-hydroxypentadecanoyl]amino]-3-O[(3R)-3-hydroxytetradecanoyl]-4-O-phosphono-beta-D-glucopyranosyl-(1->6)-2-deoxy-3-O-[(3R)-3-hydroxytetradecanoyl]-2-[[(3R)-3-hydroxytetradecanoyl]amino]-1-O-phosphono-alpha-D-glucopyranose) [Chlamydia psittaci, Chlamydia psittaci 6BC]
Subunits: x * 46615, calculated from sequence [Chlamydia psittaci]
Molecular weight: 46615 Da (x * 46615, calculated from sequence) [Chlamydia psittaci]
Cloning: expressed in a rough mutant (Re chemotype) of Escherichia coli (strain F515) that contains an lipopolysaccharide with only two alpha 2-4-linked Kdo residues. Recombinant strains are able to add the immunodominant Kdo residue in alpha 2-8-linkage to the parental lipopolysaccharide. Comparison of nucleotide and the deduced amino acid sequences of gseA of Chlamydia psittaci 6BC and Chlamydia trachomatis L [Chlamydia psittaci]
Names used: multi-functional Kdo-transferase [Chlamydia psittaci]

Löbau, S.; Mamat, U.; Brabetz, W.; Brade, H. Molecular cloning, sequence analysis, and functional characterization of the lipopolysaccharide biosynthetic gene kdtA encoding 3-deoxy-alpha-D-manno-octulosonic acid transferase of Chlamydia pneumoniae strain TW-183 (1995), Mol. Microbiol., 18, 391-399.
Organisms: Chlamydia pneumoniae, Chlamydia pneumoniae TW-183
Protein: waaA (Q46222) [Chlamydia pneumoniae, Chlamydia pneumoniae TW-183]
Reaction and mechanism: alpha-Kdo-(2->4)-alpha-Kdo-(2->6)-lipid IVA + CMP-beta-Kdo = alpha-Kdo-(2->8)-alpha-Kdo-(2->4)-alpha-Kdo-(2->6)-lipid IVA + CMP ((KDO)2-lipid IV(A) = 3-deoxy-alpha-D-manno-oct-2-ulopyranosyl-(2->4)-3-deoxy-alpha-D-manno-oct-2-ulopyranosyl-(2->6)-2-deoxy-2-[[(3R)-3-hydroxypentadecanoyl]amino]-3-O[(3R)-3-hydroxytetradecanoyl]-4-O-phosphono-beta-D-glucopyranosyl-(1->6)-2-deoxy-3-O-[(3R)-3-hydroxytetradecanoyl]-2-[[(3R)-3-hydroxytetradecanoyl]amino]-1-O-phosphono-alpha-D-glucopyranose. (KDO)3-lipid IV(A) = 3-deoxy-alpha-D-manno-oct-2-ulopyranosyl-(2->8)-3-deoxy-alpha-D-manno-oct-2-ulopyranosyl-(2->4)-3-deoxy-alpha-D-manno-oct-2-ulopyranosyl-(2->6)-2-deoxy-2-[[(3R)-3-hydroxypentadecanoyl]amino]-3-O[(3R)-3-hydroxytetradecanoyl]-4-O-phosphono-beta-D-glucopyranosyl-(1->6)-2-deoxy-3-O-[(3R)-3-hydroxytetradecanoyl]-2-[[(3R)-3-hydroxytetradecanoyl]amino]-1-O-phosphono-alpha-D-glucopyranose) [Chlamydia pneumoniae]
Substrates and products: 3-deoxy-alpha-D-manno-oct-2-ulopyranosyl-(2->4)-3-deoxy-alpha-D-manno-oct-2-ulopyranosyl-(2->6)-2-deoxy-2-[[(3R)-3-hydroxypentadecanoyl]amino]-3-O-[(3R)-3-hydroxytetradecanoyl]-4-O-phosphono-beta-D-glucopyranosyl-(1->6)-2-deoxy-3-O-[(3R)-3-hydroxytetradecanoyl]-2-[[(3R)-3-hydroxytetradecanoyl]amino]-1-O-phosphono-alpha-D-glucopyranose + CMP-3-deoxy-D-manno-octulosonate -> 3-deoxy-alpha-D-manno-oct-2-ulopyranosyl-(2->8)-3-deoxy-alpha-D-manno-oct-2-ulopyranosyl-(2->4)-3-deoxy-alpha-D-manno-oct-2-ulopyranosyl-(2->6)-2-deoxy-2-[[(3R)-3-hydroxypentadecanoyl]amino]-3-O-[(3R)-3-hydroxytetradecanoyl]-4-O-phosphono-beta-D-glucopyranosyl-(1->6)-2-deoxy-3-O-[(3R)-3-hydroxytetradecanoyl]-2-[[(3R)-3-hydroxytetradecanoyl]amino]-1-O-phosphono-alpha-D-glucopyranose + CMP ((KDO)2-lipid IV(A) = 3-deoxy-alpha-D-manno-oct-2-ulopyranosyl-(2->4)-3-deoxy-alpha-D-manno-oct-2-ulopyranosyl-(2->6)-2-deoxy-2-[[(3R)-3-hydroxypentadecanoyl]amino]-3-O[(3R)-3-hydroxytetradecanoyl]-4-O-phosphono-beta-D-glucopyranosyl-(1->6)-2-deoxy-3-O-[(3R)-3-hydroxytetradecanoyl]-2-[[(3R)-3-hydroxytetradecanoyl]amino]-1-O-phosphono-alpha-D-glucopyranose. (KDO)3-lipid IV(A) = 3-deoxy-alpha-D-manno-oct-2-ulopyranosyl-(2->8)-3-deoxy-alpha-D-manno-oct-2-ulopyranosyl-(2->4)-3-deoxy-alpha-D-manno-oct-2-ulopyranosyl-(2->6)-2-deoxy-2-[[(3R)-3-hydroxypentadecanoyl]amino]-3-O[(3R)-3-hydroxytetradecanoyl]-4-O-phosphono-beta-D-glucopyranosyl-(1->6)-2-deoxy-3-O-[(3R)-3-hydroxytetradecanoyl]-2-[[(3R)-3-hydroxytetradecanoyl]amino]-1-O-phosphono-alpha-D-glucopyranose) [Chlamydia pneumoniae, Chlamydia pneumoniae TW-183]
Cloning: expressed in Corynebacterium glutamicum [Chlamydia pneumoniae]
Names used: Kdo transferase [Chlamydia pneumoniae]